Organism: Streptomyces clavuligerus

Regulator: Arginine repressor, gene argR, UniProt P95721
  Location: Cytoplasm
  Function: Regulates arginine biosynthesis genes.

Sub-pathway: L-arginine from L-ornithine and carbamoyl phosphate
Step 2 of 3: Argininosuccinate synthase, gene argG, UniProt P50986, EC 6.3.4.5
  L-citrulline + L-aspartate + ATP = 2-(N(omega)-L-arginino)succinate + AMP + diphosphate + H(+) [RHEA:10932]
  Location: Cytoplasm
  Evidence for the pathway: by sequence model
Step 3 of 3: Argininosuccinate lyase, gene argH, UniProt P50988, EC 4.3.2.1
  2-(N(omega)-L-arginino)succinate = fumarate + L-arginine [RHEA:24020]
  Location: Cytoplasm
  Evidence for the pathway: by sequence model

Sub-pathway: L-ornithine and N-acetyl-L-glutamate from L-glutamate and N(2)-acetyl-L-ornithine (cyclic)
Step 1 of 1: Arginine biosynthesis bifunctional protein ArgJ 1, gene argJ1, UniProt Q9LCS7, EC 2.3.1.35, 2.3.1.1
  N(2)-acetyl-L-ornithine + L-glutamate = N-acetyl-L-glutamate + L-ornithine [RHEA:15349]
  L-glutamate + acetyl-CoA = N-acetyl-L-glutamate + CoA + H(+) [RHEA:24292]
  Location: Cytoplasm
  Function: Catalyzes two activities which are involved in the cyclic version of arginine biosynthesis: the synthesis of N-acetylglutamate from glutamate and acetyl-CoA as the acetyl donor, and of ornithine by transacetylation between N(2)-acetylornithine and glutamate.
  Evidence for the pathway: by sequence model
Step 1 of 1: Arginine biosynthesis bifunctional protein ArgJ 2, gene argJ2, UniProt P62252, EC 2.3.1.35, 2.3.1.1
  N(2)-acetyl-L-ornithine + L-glutamate = N-acetyl-L-glutamate + L-ornithine [RHEA:15349]
  L-glutamate + acetyl-CoA = N-acetyl-L-glutamate + CoA + H(+) [RHEA:24292]
  Location: Cytoplasm
  Evidence for the pathway: by sequence model
Step 1 of 1: Arginine biosynthesis bifunctional protein ArgJ 3, gene argJ3, UniProt P0DJQ6, EC 2.3.1.35, 2.3.1.1
  N(2)-acetyl-L-ornithine + L-glutamate = N-acetyl-L-glutamate + L-ornithine [RHEA:15349]
  L-glutamate + acetyl-CoA = N-acetyl-L-glutamate + CoA + H(+) [RHEA:24292]
  Location: Cytoplasm
  Function: Catalyzes two activities which are involved in the cyclic version of arginine biosynthesis: the synthesis of N-acetylglutamate from glutamate and acetyl-CoA as the acetyl donor, and of ornithine by transacetylation between N(2)-acetylornithine and glutamate.
  Evidence for the pathway: by sequence model

Sub-pathway: N(2)-acetyl-L-ornithine from L-glutamate
Step 1 of 4: Arginine biosynthesis bifunctional protein ArgJ 1, gene argJ1, UniProt Q9LCS7, EC 2.3.1.35, 2.3.1.1
  N(2)-acetyl-L-ornithine + L-glutamate = N-acetyl-L-glutamate + L-ornithine [RHEA:15349]
  L-glutamate + acetyl-CoA = N-acetyl-L-glutamate + CoA + H(+) [RHEA:24292]
  Location: Cytoplasm
  Function: Catalyzes two activities which are involved in the cyclic version of arginine biosynthesis: the synthesis of N-acetylglutamate from glutamate and acetyl-CoA as the acetyl donor, and of ornithine by transacetylation between N(2)-acetylornithine and glutamate.
  Evidence for the pathway: by sequence model
Step 1 of 4: Arginine biosynthesis bifunctional protein ArgJ 2, gene argJ2, UniProt P62252, EC 2.3.1.35, 2.3.1.1
  N(2)-acetyl-L-ornithine + L-glutamate = N-acetyl-L-glutamate + L-ornithine [RHEA:15349]
  L-glutamate + acetyl-CoA = N-acetyl-L-glutamate + CoA + H(+) [RHEA:24292]
  Location: Cytoplasm
  Evidence for the pathway: by sequence model
Step 1 of 4: Arginine biosynthesis bifunctional protein ArgJ 3, gene argJ3, UniProt P0DJQ6, EC 2.3.1.35, 2.3.1.1
  N(2)-acetyl-L-ornithine + L-glutamate = N-acetyl-L-glutamate + L-ornithine [RHEA:15349]
  L-glutamate + acetyl-CoA = N-acetyl-L-glutamate + CoA + H(+) [RHEA:24292]
  Location: Cytoplasm
  Evidence for the pathway: by sequence model
Step 2 of 4: Acetylglutamate kinase, gene argB, UniProt Q9LCS6, EC 2.7.2.8
  N-acetyl-L-glutamate + ATP = N-acetyl-L-glutamyl 5-phosphate + ADP [RHEA:14629]
  Location: Cytoplasm
  Function: Catalyzes the ATP-dependent phosphorylation of N-acetyl-L-glutamate.
  Evidence for the pathway: by sequence model
Step 3 of 4: N-acetyl-gamma-glutamyl-phosphate reductase, gene argC, UniProt P54896, EC 1.2.1.38
  N-acetyl-L-glutamate 5-semialdehyde + phosphate + NADP(+) = N-acetyl-L-glutamyl 5-phosphate + NADPH + H(+) [RHEA:21588]
  Location: Cytoplasm
  Function: Catalyzes the NADPH-dependent reduction of N-acetyl-5-glutamyl phosphate to yield N-acetyl-L-glutamate 5-semialdehyde.
  Evidence for the pathway: by sequence model
Step 4 of 4: Acetylornithine aminotransferase, gene argD, UniProt Q9LCS5, EC 2.6.1.11
  N(2)-acetyl-L-ornithine + 2-oxoglutarate = N-acetyl-L-glutamate 5-semialdehyde + L-glutamate [RHEA:18049]
  Cofactors: pyridoxal 5'-phosphate
  Location: Cytoplasm
  Evidence for the pathway: by sequence model

Pathway: L-arginine biosynthesis (amino-acid biosynthesis) in Streptomyces clavuligerus.
